Candidate Homo sapiens genes, from OCR of the figure and alias matching: TLR4, RELB, NFKB1, IL1B, RELA, NFKB2, IL6, TNF, REL

Caption: Upon ischemia/reperfusion injury plasma EDA+-FN gets incorporated efficiently in the extracellular matrix due to blood brain barrier disruption and enhances activation of TLR-4 signaling pathway. TLR-4 activates NF-κB, which up regulates inflammatory gene encoding enzyme COX-2 and cytokines TNF-α, IL-1β and IL-6 that generate signals for the recruitment of inflammatory cells resulting in aggravated brain tissue injury.
Paper: Alternatively-spliced extra domain A of fibronectin promotes acute inflammation and brain injury following cerebral ischemia in mice. Mohammad Moshahid Khan, et al. Stroke. ;43(5):1376-1382. PMC3335936, Figure 6
Pathway figure: Alternatively-spliced extra domain A of fibronectin promotes acute inflammation and brain injury following cerebral ischemia in mice
